A compound

Properties:
- Formula: C17H18N2O6
- Exact mass: 346.1165
- Mol weight: 346.33

The compound described above: Nifedipine
KEGG compound C07266

Comment:
- Same as: D00437

Cross-references:
- CAS: 21829-25-4
- PubChem: 9475
- ChEBI: 7565
- PDB-CCD: C5U[PDBj]
- J-GLOBAL: J3.467C
